Source: MetaCyc pathway diagram

Processes:
1. (2R,3S,4S)-leucopelargonidin + 2-oxoglutarate + O2 => (4S)-2,3-dehydroleucopelargonidin + 2 H+ + succinate + H2O + CO2
   catalysed by: LDOX
2. H+ + (4S)-2,3-dehydroleucopelargonidin => pelargonidin + H2O
3. UDP-α-D-glucose + pelargonidin => H+ + UDP + pelargonidin-3-O-β-D-glucoside
   catalysed by: UDP-flavonol 3-O-glucosyltransferase; At5g17050

Pathway name: anthocyanin biosynthesis (pelargonidin 3-O-glucoside)

Identifier: PWY-7267
